Left side:
- GTP [GTP(4−)]: CHEBI:37565; formula C10H12N5O14P3, charge -4; SMILES Nc1nc2c(ncn2[C@@H]2O[C@H](COP(=O)([O-])OP(=O)([O-])OP(=O)([O-])[O-])[C@@H](O)[C@H]2O)c(=O)[nH]1
- 2 x ATP [ATP(4−)]: CHEBI:30616; formula C10H12N5O13P3, charge -4; SMILES Nc1ncnc2c1ncn2[C@@H]1O[C@H](COP(=O)([O-])OP(=O)([O-])OP(=O)([O-])[O-])[C@@H](O)[C@H]1O
Right side:
- 3',3',3'-cAAG [cyclic AMP-AMP-GMP(3−)]: CHEBI:143810; formula C30H33N15O19P3, charge -3; SMILES Nc1nc2c(ncn2[C@@H]2O[C@@H]3COP(=O)([O-])O[C@H]4[C@@H](O)[C@H](n5cnc6c(N)ncnc65)O[C@@H]4COP(=O)([O-])O[C@H]4[C@@H](O)[C@H](n5cnc6c(N)ncnc65)O[C@@H]4COP(=O)([O-])O[C@H]3[C@H]2O)c(=O)[nH]1
- 3 x diphosphate [diphosphate(3−)]: CHEBI:33019; formula HO7P2, charge -3; SMILES O=P([O-])([O-])OP(=O)([O-])O
Reaction SMILES (left to right): NC1=NC2=C(N=CN2[C@@H]2O[C@H](COP(=O)([O-])OP(=O)([O-])OP(=O)([O-])[O-])[C@@H](O)[C@H]2O)C(=O)N1.NC1=NC=NC2=C1N=CN2[C@@H]1O[C@H](COP(=O)([O-])OP(=O)([O-])OP(=O)([O-])[O-])[C@@H](O)[C@H]1O.NC1=NC=NC2=C1N=CN2[C@@H]1O[C@H](COP(=O)([O-])OP(=O)([O-])OP(=O)([O-])[O-])[C@@H](O)[C@H]1O>>NC1=NC2=C(N=CN2[C@@H]2O[C@@H]3COP(=O)([O-])O[C@H]4[C@@H](O)[C@H](N5C=NC6=C5N=CN=C6N)O[C@@H]4COP(=O)([O-])O[C@H]4[C@@H](O)[C@H](N5C=NC6=C5N=CN=C6N)O[C@@H]4COP(=O)([O-])O[C@H]3[C@H]2O)C(=O)N1.O=P([O-])([O-])OP(=O)([O-])O.O=P([O-])([O-])OP(=O)([O-])O.O=P([O-])([O-])OP(=O)([O-])O
Status: approved, chemically balanced.

Enzymes curated in Swiss-Prot (3 proteins, 3 organisms):
- Enterobacter hormaechei subsp. hoffmannii (strain UCI 50): cdnD02, Cyclic AMP-AMP-GMP synthase (P0DSP4; physiological direction left-to-right; experimental; PMID:30787435, PMID:34077735, PMID:36755092)
- Pseudomonas aeruginosa: cdnD, Cyclic AMP-AMP-AMP synthase (P0DTF7; physiological direction left-to-right; experimental; PMID:31932165)
- Salmonella paratyphi B (Salmonella enterica subsp. enterica serovar Paratyphi B): cdnD, Probable cyclic AMP-AMP-GMP nucleotide synthase (A0A728KSL7; curator inference; PMID:34077735)

Literature: PMID:30787435

These participants make up RHEA:60476: GTP + 2 ATP = 3',3',3'-cAAG + 3 diphosphate
